Sterigmatocystin
Rattus norvegicus, Comparative Toxicogenomics Database, MeSH D013241

Sterigmatocystin results in decreased expression of mRNA:
- Calb2, Cat, Ccnd1, Cdk1, Cdkn1a, Cdkn1b, Chrnb2, Dpysl3, Fos, Gfap, Gpx1, Grin2d, Hmox1, Il6, Mt1a, Nfe2l2, Nfkb1, Ntrk2, Pcna, Slc17a6, Sod1, Sod2, Sox2, Tubb3 (PMID 34126181)

Sterigmatocystin results in increased expression of mRNA:
- Arc, Bdnf, Ccnd2, Cdkn2c, Chrna7, Ercc1, Gria1, Gria2, Gria3, Grin2a, Grin2b, Il10, Nos2, Ogg1, Ptgs2, Rbfox3, Reln, Slc17a7, Sst, Tgfb1, Tp53 (PMID 34126181)

Sterigmatocystin affects the expression of mRNA:
- Cdk2, Cdkn1c, Cdkn2b, Keap1 (PMID 34126181)

Interactions in context:
- GSTT1 protein affects the metabolism of and results in decreased activity of Sterigmatocystin metabolite (PMID 8951341)

Effects on cell and tissue processes:
- Sterigmatocystin results in decreased cell population proliferation, in Dentate Gyrus, Neural Stem Cells (PMID 34126181)
